Data on one enzyme class from the literature (BRENDA)
Reaction: UDP-N-acetyl-alpha-D-glucosamine = UDP-2-acetamido-2,6-dideoxy-alpha-D-xylo-hex-4-ulose + H2O

Schoenhofen, I.C.; McNally, D.J.; Vinogradov, E.; Whitfield, D.; Young, N.M.; Dick, S.; Wakarchuk, W.W.; Brisson, J.R.; Logan, S.M. Functional characterization of dehydratase/aminotransferase pairs from Helicobacter and Campylobacter: enzymes distinguishing the pseudaminic acid and bacillosamine biosynthetic pathways (2006), J. Biol. Chem., 281, 723-732.
Organisms: Campylobacter jejuni
Substrates and products: UDP-N-acetylglucosamine -> UDP-2-acetamido-2,6-dideoxy-alpha-D-4-ketohexulose + H2O
Function: metabolism (PglF is found to possess only C6 dehydratase activity generating UDP-2-acetamido-2,6-dideoxy-alpha-D-4-ketohexulose)
Temperature optimum: 7.2 °C (assay at)
Cloning: expressed as a His-tagged recombinant protein in Escherichia coli

Olivier, N.B.; Chen, M.M.; Behr, J.R.; Imperiali, B. In vitro biosynthesis of UDP-N,N'-diacetylbacillosamine by enzymes of the Campylobacter jejuni general protein glycosylation system (2006), Biochemistry, 45, 13659-13669.
Organisms: Campylobacter jejuni
Substrates and products: UDP-N-acetyl-alpha-D-glucosamine -> UDP-2-acetamido-2,6-dideoxy-alpha-D-xylo-hex-4-ulose + H2O (PglF performs a cofactor-dependent hydride transfer from the C4 position of UDP-GlcNAc to C6, in conjunction with the elimination of water across the glucosyl C5 and C6 bond)
Cofactors: NAD+ (catalytic activity by GST-PglF is enhanced in the presence of additional NAD+ but not NADP+)
KM: 7 mM for UDP-N-acetyl-alpha-D-glucosamine (pH 7.7, 37°C, full-length GST-PglF)
kcat: 0.118 s-1 for UDP-N-acetyl-alpha-D-glucosamine (pH 7.7, 37°C, full-length GST-PglF)
Variants: DELTA1-129 (a truncated form of pglF coding for residues M130-V590 is generated omitting the transmembrane domain which expressed well in Escherichia coli. Substrate turnover is not observed in a reaction coupling the deletion construct DELTA1-129 and PglE suggesting the involvement of the PglF transmembrane domain in preventing the inhibitory reaction)
Molecular weight: 93000 Da (SDS-PAGE, GST-PglF)
pH optimum: 7.7 (assay at)
Temperature optimum: 37 °C (assay at)
Cloning: full-length PglF is overexpressed as a GST-fusion protein
Purification: purified in the presence of detergent

Morrison, J.P.; Troutman, J.M.; Imperiali, B. Development of a multicomponent kinetic assay of the early enzymes in the Campylobacter jejuni N-linked glycosylation pathway (2010), Bioorg. Med. Chem., 18, 8167-8171.
Organisms: Campylobacter jejuni
Substrates and products: UDP-N-acetylglucosamine -> ?
Activators (+): Triton X-100 (at 0.04% 30fold higher activity than at 1%)
pH optimum: 7.8 (assay at)
Temperature optimum: 25 °C (assay at)
Cloning: recombinantly expressed
Purification: using affinity chromatography
Application: biotechnology (assay targets enzymes involved in the biosynthesis of the unusual bacterial sugar diNAcBac and the transfer of diNAcBac-phosphate to UndP. This multienzyme assay, together with the established assays for the individual enzymes, can be used to screen for inhibitors, and may be used to evaluate substrate flux along the inhibited pathway. This assay is optimized for maximum sensitivity to inhibition of PglF, PglE, PglD, and PglC by balancing the enzyme concentrations such that each is partially rate determining)

Mostafavi, A.Z.; Troutman, J.M. Biosynthetic assembly of the Bacteroides fragilis capsular polysaccharide A precursor bactoprenyl diphosphate-linked acetamido-4-amino-6-deoxygalactopyranose (2013), Biochemistry, 52, 1939-1949.
Organisms: Campylobacter jejuni
Substrates and products: PglF catalyzes the formation of a UDP-4-oxo sugar with the appropriate stereochemistry at position 5'' from UDP-GlcNAc. Sugar capsule capsular polysaccharide A (CPSA), which coats the surface of the mammalian symbiont Bacteroides fragilis, is a key mediator of mammalian immune system development, the enzyme, coupled to a Bacteroides fragilis-encoded aminotransferase (WcfR), is used in sythetic construction system for CPSA for synthesis of the rare stereoconfiguration sugar acetamido-4-amino-6-deoxygalactopyranose in a two-step coupled reaction with WcfR, overview
Cofactors: NAD+
pH optimum: 8 (assay at)
Temperature optimum: 28 °C (assay at)
Application: synthesis (sugar capsule capsular polysaccharide A (CPSA), which coats the surface of the mammalian symbiont Bacteroides fragilis, is a key mediator of mammalian immune system development, the enzyme, coupled to a Bacteroides fragilis-encoded aminotransferase (WcfR), is used in sythetic construction system for CPSA for synthesis of the rare stereoconfiguration sugar acetamido-4-amino-6-deoxygalactopyranose in a two-step coupled reaction with WcfR, overview)

Cho, A.; Lee, S.; Kim, B.; Ahn, J. Biosynthesis of three N-acetylaminosugar-conjugated flavonoids using engineered Escherichia coli (2016), Microb. Cell Fact., 15, 182 .
Organisms: Bacillus cereus, Bacillus cereus ATCC 14579 / DSM 31 / JCM 2152 / NBRC 15305 / NCIMB 9373 / NRRL B-3711, Bacillus cereus ATCC 14579
Natural substrates and products: UDP-N-acetyl-alpha-D-glucosamine -> UDP-2-acetamido-2,6-dideoxy-alpha-D-xylo-hex-4-ulose + H2O [Bacillus cereus, Bacillus cereus ATCC 14579 / DSM 31 / JCM 2152 / NBRC 15305 / NCIMB 9373 / NRRL B-3711]
Substrates and products: UDP-N-acetyl-alpha-D-glucosamine -> UDP-2-acetamido-2,6-dideoxy-alpha-D-xylo-hex-4-ulose + H2O [Bacillus cereus ATCC 14579]
Function: metabolism (the enzme is involved in the biosynthesis of Bacillus glycans and N-acetylquinovosamine (2-acetamido-2,6-di-deoxy-D-glucose, QuiNAc)) [Bacillus cereus]; physiological function (gene Pdeg encodes an UDP-N-acetylglucosamine C4,6-dehydratase that converts UDP-GlcNAc to UDP-4-keto-4,6-D-deoxy-GlcNAc (UDP-2-acetamido-2,6-dideoxy-alpha-D-xylo-4-hexulose). The product is then catalyzed by Preq-encoded UDP-4-reductase that converts UDP-4-keto-4,6-d-deoxy-GlcNAc to UDP-N-acetylquinovosamine) [Bacillus cereus]
Variants: four genes, Pdeg (UDP-N-acetylglucosamine C4,6-dehydratase), Preq (UDP-4-reductase), UDP-GlcNAc 6-DH (UDP-N-acetylglucosamine 6-dehydrogenase), and UXNAcS (UDP-N-acetylxylosamine synthase), are employed to synthesize UDP-quinovosamine, UDP-N-acetylglucosaminuronic acid, and UDP-N-acetylxylosamine in Escherichia coli. Escherichia coli nucleotide sugar biosynthetic pathway is engineered to increase the pool of substrate for the target nucleotide sugars. Uridine diphosphate dependent glycosyltransferase (UGT) is also selected and introduced into Escherichia coli. High levels of three novel flavonoid glycosides are obtained in the engineered mutant with 158.3 mg/l quercetin 3-O-(N-acetyl) quinovosamine, 172.5 mg/l luteolin 7-O-(N-acetyl)glucosaminuronic acid, and 160.8 mg/l quercetin 3-O-(N-acetyl)xylosamine [Bacillus cereus]
Cloning: gene Pdeg or pglF, recombinant expression in Escherichia coli, coexpression with Preq (UDP-4-reductase), UDP-GlcNAc 6-DH (UDP-N-acetylglucosamine 6-dehydrogenase), and UXNAcS (UDP-N-acetylxylosamine synthase), leading to biosynthesis of flavonoid glycosides in the engineered Escherichia coli strain, overview [Bacillus cereus]

Hwang, S.; Aronov, A.; Bar-Peled, M. The biosynthesis of UDP-D-QuiNAc in Bacillus cereus ATCC 14579 (2015), PLoS ONE, 10, e133790 .
Organisms: Bacillus cereus, Bacillus cereus ATCC 14579 / DSM 31 / JCM 2152 / NBRC 15305 / NCIMB 9373 / NRRL B-3711
Natural substrates and products: UDP-N-acetyl-alpha-D-glucosamine -> UDP-2-acetamido-2,6-dideoxy-alpha-D-xylo-hex-4-ulose + H2O [Bacillus cereus, Bacillus cereus ATCC 14579 / DSM 31 / JCM 2152 / NBRC 15305 / NCIMB 9373 / NRRL B-3711]
Substrates and products: product identification by mass spectrometry and one- and two-dimensional NMR analysis, substrate specificity analysis, overview. None of the UDP-sugars tested including UDP-galactose, UDPGalNAc, UDP-GlcNAc, and UDP-glucose are substrates for recombinant Pdeg [Bacillus cereus, Bacillus cereus ATCC 14579 / DSM 31 / JCM 2152 / NBRC 15305 / NCIMB 9373 / NRRL B-3711]
Cofactors: NADP+ [Bacillus cereus]
Inhibitors (-): UDP (77% inhibition of the recombinant enzyme at 0.2 mM) [Bacillus cereus]; UDP-galactose (51% inhibition of the recombinant enzyme at 0.2 mM) [Bacillus cereus]; UDP-GalNAc (91% inhibition of the recombinant enzyme at 0.2 mM) [Bacillus cereus]; UDP-glucose (81% inhibition of the recombinant enzyme at 0.2 mM) [Bacillus cereus]; UTP (98% inhibition of the recombinant enzyme at 0.2 mM) [Bacillus cereus]
Function: metabolism (the enzme is involved in the biosynthesis of Bacillus glycans and N-acetylquinovosamine (2-acetamido-2,6-di-deoxy-D-glucose, QuiNAc)) [Bacillus cereus]; physiological function (gene Pdeg encodes an UDP-N-acetylglucosamine C4,6-dehydratase that converts UDP-GlcNAc to UDP-4-keto-4,6-D-deoxy-GlcNAc (UDP-2-acetamido-2,6-dideoxy-alpha-D-xylo-4-hexulose). The product is then catalyzed by Preq-encoded UDP-4-reductase that converts UDP-4-keto-4,6-d-deoxy-GlcNAc to UDP-N-acetylquinovosamine) [Bacillus cereus]
Subunits: monomer (1 * 38000, recombinant His6-tagged enzyme, SDS-PAGE) [Bacillus cereus]
Molecular weight: 26700 Da (recombinant His6-tagged enzyme, gel filtration) [Bacillus cereus]
pH optimum: 8-9 (recombinant His6-tagged enzyme) [Bacillus cereus]
Temperature optimum: 22-25 °C (recombinant His6-tagged enzyme) [Bacillus cereus]
Thermal stability: 95 °C (purified recombinant His6-tagged enzyme, 2 min, inactivation) [Bacillus cereus]
Cloning: gene Bc3750, sequence comparisons, recombinant expression of His6-tagged enzyme in Escherichia coli [Bacillus cereus]
Purification: recombinant His6-tagged enzyme from Escherichia coli by nickel affinity chromatography [Bacillus cereus]

Enzyme: EC 4.2.1.135: UDP-N-acetylglucosamine 4,6-dehydratase (configuration-retaining).
Class: Lyases > Carbon-oxygen lyases > Hydro-lyases
Synonyms: Cj1120c, PglF
MetaCyc pathways: 2-acetamido-4-amino-2,4,6-trideoxy-alpha-D-galactosyl-diphospho-ditrans,octacis-undecaprenol biosynthesis; UDP-N,N'-diacetylbacillosamine biosynthesis; UDP-N-acetyl-alpha-D-fucosamine biosynthesis; UDP-N-acetyl-alpha-D-quinovosamine biosynthesis; UDP-yelosamine biosynthesis
Schoenhofen 2006, Names used: Cj1120c; PglF
Olivier 2006, Names used: Cj1120c; PglF
Morrison 2010, Names used: PglF
Mostafavi 2013, Names used: PglF
Cho 2016, Protein: BC_3750 (Q81A42) [Bacillus cereus, Bacillus cereus ATCC 14579 / DSM 31 / JCM 2152 / NBRC 15305 / NCIMB 9373 / NRRL B-3711]
Cho 2016, Names used: BC_3750 [Bacillus cereus]; Pdeg [Bacillus cereus]; UDP-N-acetylglucosamine C4,6-dehydratase [Bacillus cereus]
Hwang 2015, Protein: BC_3750 (Q81A42) [Bacillus cereus, Bacillus cereus ATCC 14579 / DSM 31 / JCM 2152 / NBRC 15305 / NCIMB 9373 / NRRL B-3711]
Hwang 2015, Names used: Bc3750 [Bacillus cereus]; BC_3750 [Bacillus cereus]; Pdeg [Bacillus cereus]; UDP-Glc-NAc 4,6-dehydratase [Bacillus cereus]; UDP-N-acetylglucosamine C4,6-dehydratase [Bacillus cereus]